PRPF39 (Homo sapiens): relations recorded in Comparative Toxicogenomics Database

PRPF39 is affected by 2,3,7,8-tetrachlorodibenzodioxine [PMID 20106945, 21215274, 21632981, 33387578]; 2,4,6-tribromophenol [PMID 31675489]; Lactic Acid [PMID 30851411]; N(alpha)-methyl-L-tryptophan [PMID 31054353]; acrolein [PMID 32699268]; all-trans-retinoic acid [PMID 33167477]; alpha-pinene [PMID 32699268]; benzo[a]pyrene [PMID 27901495]; bisphenol A [PMID 31675489]; cyclosporin A [PMID 20106945]; dicrotophos [PMID 28302478]; nickel atom [PMID 14575637]; ozone [PMID 32699268]; paracetamol [PMID 21420995]; phenobarbital [PMID 19159669, 23091169]; sodium arsenite [PMID 29319823]; sunitinib [PMID 31533062]; trichostatin A [PMID 14575637]; tris(2-butoxyethyl) phosphate [PMID 29024780]; valproic acid [PMID 23179753, 25979313, 27188386, 28001369, 29154799]; volatile organic compound [PMID 32699268].